Equation: NAD(+) + ATP = ADP + NADP(+) + H(+)
Left side:
- NAD(+) [NAD(1−)]: CHEBI:57540; formula C21H26N7O14P2, charge -1; SMILES NC(=O)c1ccc[n+]([C@@H]2O[C@H](COP(=O)([O-])OP(=O)([O-])OC[C@H]3O[C@@H](n4cnc5c(N)ncnc54)[C@H](O)[C@@H]3O)[C@@H](O)[C@H]2O)c1
- ATP [ATP(4−)]: CHEBI:30616; formula C10H12N5O13P3, charge -4; SMILES Nc1ncnc2c1ncn2[C@@H]1O[C@H](COP(=O)([O-])OP(=O)([O-])OP(=O)([O-])[O-])[C@@H](O)[C@H]1O
Right side:
- ADP [ADP(3−)]: CHEBI:456216; formula C10H12N5O10P2, charge -3; SMILES Nc1ncnc2c1ncn2[C@@H]1O[C@H](COP(=O)([O-])OP(=O)([O-])[O-])[C@@H](O)[C@H]1O
- NADP(+) [NADP(3−)]: CHEBI:58349; formula C21H25N7O17P3, charge -3; SMILES NC(=O)c1ccc[n+]([C@@H]2O[C@H](COP(=O)([O-])OP(=O)([O-])OC[C@H]3O[C@@H](n4cnc5c(N)ncnc54)[C@H](OP(=O)([O-])[O-])[C@@H]3O)[C@@H](O)[C@H]2O)c1
- H(+) [hydron]: CHEBI:15378; formula H, charge 1; SMILES [H+]
Reaction SMILES (left to right): NC(=O)C1=CC=C[N+]([C@@H]2O[C@H](COP(=O)([O-])OP(=O)([O-])OC[C@H]3O[C@@H](N4C=NC5=C4N=CN=C5N)[C@H](O)[C@@H]3O)[C@@H](O)[C@H]2O)=C1.NC1=NC=NC2=C1N=CN2[C@@H]1O[C@H](COP(=O)([O-])OP(=O)([O-])OP(=O)([O-])[O-])[C@@H](O)[C@H]1O>>NC1=NC=NC2=C1N=CN2[C@@H]1O[C@H](COP(=O)([O-])OP(=O)([O-])[O-])[C@@H](O)[C@H]1O.NC(=O)C1=CC=C[N+]([C@@H]2O[C@H](COP(=O)([O-])OP(=O)([O-])OC[C@H]3O[C@@H](N4C=NC5=C4N=CN=C5N)[C@H](OP(=O)([O-])[O-])[C@@H]3O)[C@@H](O)[C@H]2O)=C1.[H+]
Status: approved, chemically balanced.

Enzymes curated in Swiss-Prot (540 proteins, 507 organisms):
- Arabidopsis thaliana (Mouse-ear cress): NADKC (Q0WUY1; physiological direction left-to-right; experimental; PMID:31554701); NADK1 (Q56YN3); NADK2 (Q9C5W3)
- Bacillus subtilis (strain 168): ppnKA (O31612; experimental; PMID:12897004); nadK2 (O34934; by sequence model)
- Escherichia coli (strain K12): nadK (P0A7B3; experimental; PMID:11488932, PMID:15855156, PMID:3025169)
- Homo sapiens (Human): NADK (O95544; experimental; PMID:11594753); NADK2 (Q4G0N4; experimental; PMID:23212377)
- Listeria monocytogenes serovar 1/2a (strain ATCC BAA-679 / EGD-e): nadK2 (P65770; by sequence model); nadK1 (Q8Y8D7; experimental; PMID:17686780)
- Methanocaldococcus jannaschii (strain ATCC 43067 / DSM 2661 / JAL-1 / JCM 10045 / NBRC 100440) (Methanococcus jannaschii): MJ0917 (Q58327; physiological direction left-to-right; experimental; PMID:16192277)
- Mycobacterium tuberculosis (strain ATCC 25618 / H37Rv): ppnK (P9WHV7; experimental; PMID:11006082, PMID:15182203)
- Pyrococcus horikoshii (strain ATCC 700860 / DSM 12428 / JCM 9974 / NBRC 100139 / OT-3): nadK (O58801; experimental; PMID:16085824)
- Saccharomyces cerevisiae (strain ATCC 204508 / S288c) (Baker's yeast): UTR1 (P21373; physiological direction left-to-right; experimental; PMID:11425472)
- Salmonella typhimurium (strain LT2 / SGSC1412 / ATCC 700720): nadK (P65774; experimental; PMID:16682646)
- Acetivibrio thermocellus (strain ATCC 27405 / DSM 1237 / JCM 9322 / NBRC 103400 / NCIMB 10682 / NRRL B-4536 / VPI 7372) (Clostridium thermocellum): nadK (A3DDM2; by sequence model)
- Acidithiobacillus ferrooxidans (strain ATCC 23270 / DSM 14882 / CIP 104768 / NCIMB 8455) (Ferrobacillus ferrooxidans (strain ATCC 23270)): nadK (B7J4J4; by sequence model)
- Acidobacterium capsulatum (strain ATCC 51196 / DSM 11244 / BCRC 80197 / JCM 7670 / NBRC 15755 / NCIMB 13165 / 161): nadK (C1F1S2; by sequence model)
- Acidovorax ebreus (strain TPSY) (Diaphorobacter sp. (strain TPSY)): nadK (B9ME57; by sequence model)
- Acidovorax sp. (strain JS42): nadK (A1W4H1; by sequence model)
- Acinetobacter baylyi (strain ATCC 33305 / BD413 / ADP1): nadK (Q6FA87; by sequence model)
- Aeromonas salmonicida (strain A449): nadK (A4SQ27; by sequence model)
- Aeropyrum pernix (strain ATCC 700893 / DSM 11879 / JCM 9820 / NBRC 100138 / K1): nadK (Q9YD08; by sequence model)
- Agathobacter rectalis (strain ATCC 33656 / DSM 3377 / JCM 17463 / KCTC 5835 / VPI 0990) (Eubacterium rectale): nadK (C4ZCY4; by sequence model)
- Albidiferax ferrireducens (strain ATCC BAA-621 / DSM 15236 / T118) (Rhodoferax ferrireducens): nadK (Q21XX2; by sequence model)
- Alcanivorax borkumensis (strain ATCC 700651 / DSM 11573 / NCIMB 13689 / SK2): nadK (Q0VQV5; by sequence model)
- Aliivibrio fischeri (strain ATCC 700601 / ES114) (Vibrio fischeri): nadK (Q5E3A4; by sequence model)
- Aquifex aeolicus (strain VF5): nadK (O67055; by sequence model)
- Archaeoglobus fulgidus (strain ATCC 49558 / DSM 4304 / JCM 9628 / NBRC 100126 / VC-16): nadK (O30297; by sequence model)
- Aromatoleum aromaticum (strain DSM 19018 / LMG 30748 / EbN1) (Azoarcus sp. (strain EbN1)): nadK (Q5P1G9; by sequence model)
- Azoarcus olearius: nadK (A1K8P2; by sequence model)
- Azotobacter vinelandii (strain DJ / ATCC BAA-1303): nadK (C1DPY6; by sequence model)
- Bacillus anthracis: nadK2 (Q81KU5; by sequence model); nadK1 (Q81TQ3; by sequence model)
- Bacillus cereus (strain ATCC 10987 / NRS 248): nadK2 (Q72Z91; by sequence model); nadK1 (Q73BU7; by sequence model)
- Bacillus cereus (strain ATCC 14579 / DSM 31 / CCUG 7414 / JCM 2152 / NBRC 15305 / NCIMB 9373 / NCTC 2599 / NRRL B-3711): nadK2 (Q817B5; by sequence model); nadK1 (Q81GJ9; by sequence model)
- Bacillus cereus (strain ZK / E33L): nadK2 (Q633F3; by sequence model); nadK1 (Q63EG5; by sequence model)
- Bacillus licheniformis (strain ATCC 14580 / DSM 13 / JCM 2505 / CCUG 7422 / NBRC 12200 / NCIMB 9375 / NCTC 10341 / NRRL NRS-1264 / Gibson 46): nadK2 (Q65G58; by sequence model); nadK1 (Q65LA2; by sequence model)
- Bacillus thuringiensis subsp. konkukian (strain 97-27): nadK2 (Q6HCN5; by sequence model); nadK1 (Q6HLY2; by sequence model)
- Bacteroides fragilis (strain ATCC 25285 / DSM 2151 / CCUG 4856 / JCM 11019 / LMG 10263 / NCTC 9343 / Onslow / VPI 2553 / EN-2): nadK (Q5L911; by sequence model)
- Bacteroides fragilis (strain YCH46): nadK (Q64P72; by sequence model)
- Bacteroides thetaiotaomicron (strain ATCC 29148 / DSM 2079 / JCM 5827 / CCUG 10774 / NCTC 10582 / VPI-5482 / E50): nadK (Q8A0V4; by sequence model)
- Bdellovibrio bacteriovorus (strain ATCC 15356 / DSM 50701 / NCIMB 9529 / HD100): nadK (Q6MII5; by sequence model)
- Bifidobacterium longum (strain DJO10A): nadK (B3DSX1; by sequence model)
- Bifidobacterium longum (strain NCC 2705): nadK (Q8G5G8; by sequence model)
- Bifidobacterium longum subsp. infantis (strain ATCC 15697 / DSM 20088 / JCM 1222 / NCTC 11817 / S12): nadK (B7GTM7; by sequence model)
- Blochmanniella floridana: nadK (Q7VRQ5; by sequence model)
- Blochmanniella pennsylvanica (strain BPEN): nadK (Q492C6; by sequence model)
- Bordetella avium (strain 197N): nadK (Q2KW92; by sequence model)
- Bordetella bronchiseptica (strain ATCC BAA-588 / NCTC 13252 / RB50) (Alcaligenes bronchisepticus): nadK (Q7WGH8; by sequence model)
- Bordetella parapertussis (strain 12822 / ATCC BAA-587 / NCTC 13253): nadK (Q7W513; by sequence model)
- Bordetella pertussis (strain Tohama I / ATCC BAA-589 / NCTC 13251): nadK (Q7VVX6; by sequence model)
- Borrelia garinii subsp. bavariensis (strain ATCC BAA-2496 / DSM 23469 / PBi) (Borreliella bavariensis): nadK (Q661V4; by sequence model)
- Borreliella burgdorferi (strain ATCC 35210 / DSM 4680 / CIP 102532 / B31) (Borrelia burgdorferi): nadK (O51291; by sequence model)
- Brucella melitensis biotype 1 (strain ATCC 23456 / CCUG 17765 / NCTC 10094 / 16M): nadK (Q8YGW9; by sequence model)
- Brucella suis biovar 1 (strain 1330): nadK (Q8G0Z4; by sequence model)
- Buchnera aphidicola subsp. Acyrthosiphon pisum (strain 5A): nadK (B8D8Y4; by sequence model)
- Buchnera aphidicola subsp. Acyrthosiphon pisum (strain APS) (Acyrthosiphon pisum symbiotic bacterium): nadK (P57282; by sequence model)
- Buchnera aphidicola subsp. Acyrthosiphon pisum (strain Tuc7): nadK (B8D789; by sequence model)
- Buchnera aphidicola subsp. Baizongia pistaciae (strain Bp): nadK (Q89AR9; by sequence model)
- Buchnera aphidicola subsp. Schizaphis graminum (strain Sg): nadK (Q8K9V8; by sequence model)
- Burkholderia ambifaria (strain ATCC BAA-244 / DSM 16087 / CCUG 44356 / LMG 19182 / AMMD) (Burkholderia cepacia (strain AMMD)): nadK (Q0BI26; by sequence model)
- Burkholderia ambifaria (strain MC40-6): nadK (B1YTJ3; by sequence model)
- Burkholderia cenocepacia (strain ATCC BAA-245 / DSM 16553 / LMG 16656 / NCTC 13227 / J2315 / CF5610) (Burkholderia cepacia (strain J2315)): nadK (B4EDZ8; by sequence model)
- Burkholderia cenocepacia (strain HI2424): nadK (A0K4S0; by sequence model)
- Burkholderia lata (strain ATCC 17760 / DSM 23089 / LMG 22485 / NCIMB 9086 / R18194 / 383): nadK (Q39JD3; by sequence model)
- Burkholderia mallei (strain ATCC 23344): nadK (Q62HC9; by sequence model)
- Burkholderia mallei (strain SAVP1): nadK (A1V0T9; by sequence model)
- Burkholderia multivorans (strain ATCC 17616 / 249): nadK (A9AGC5; by sequence model)
- Burkholderia orbicola (strain AU 1054): nadK (Q1BYY1; by sequence model)
- Burkholderia orbicola (strain MC0-3): nadK (B1JW12; by sequence model)
- Burkholderia pseudomallei (strain 1710b): nadK (Q3JP04; by sequence model)
- Burkholderia pseudomallei (strain K96243): nadK (Q63R41; by sequence model)
- Burkholderia thailandensis (strain ATCC 700388 / DSM 13276 / CCUG 48851 / CIP 106301 / E264): nadK (Q2SZ01; by sequence model)
- Burkholderia vietnamiensis (strain G4 / LMG 22486) (Burkholderia cepacia (strain R1808)): nadK (A4JBR4; by sequence model)
- Caldanaerobacter subterraneus subsp. tengcongensis (strain DSM 15242 / JCM 11007 / NBRC 100824 / MB4) (Thermoanaerobacter tengcongensis): nadK (Q8RAC3; by sequence model)
- Caldicellulosiruptor bescii (strain ATCC BAA-1888 / DSM 6725 / KCTC 15123 / Z-1320) (Anaerocellum thermophilum): nadK (B9MRX9; by sequence model)
- Caldicellulosiruptor saccharolyticus (strain ATCC 43494 / DSM 8903 / Tp8T 6331): nadK (A4XKP6; by sequence model)
- Campylobacter curvus (strain 525.92): nadK (A7GXF7; by sequence model)
- Campylobacter jejuni (strain RM1221): nadK (Q5HVD0; by sequence model)
- Campylobacter jejuni subsp. doylei (strain ATCC BAA-1458 / RM4099 / 269.97): nadK (A7H4H1; by sequence model)
- Campylobacter jejuni subsp. jejuni serotype O:2 (strain ATCC 700819 / NCTC 11168): nadK (Q9PHM6; by sequence model)
- Campylobacter jejuni subsp. jejuni serotype O:23/36 (strain 81-176): nadK (A1VZ01; by sequence model)
- Campylobacter jejuni subsp. jejuni serotype O:6 (strain 81116 / NCTC 11828): nadK (A8FL62; by sequence model)
- Campylobacter lari (strain RM2100 / D67 / ATCC BAA-1060): nadK (B9KFZ4; by sequence model)
- Carboxydothermus hydrogenoformans (strain ATCC BAA-161 / DSM 6008 / Z-2901): nadK (Q3AAN2; by sequence model)
- Caulobacter vibrioides (strain ATCC 19089 / CIP 103742 / CB 15) (Caulobacter crescentus): nadK (P58056; by sequence model)
- Cellvibrio japonicus (strain Ueda107) (Pseudomonas fluorescens subsp. cellulosa): nadK (B3PJ64; by sequence model)
- Cereibacter sphaeroides (strain ATCC 17023 / DSM 158 / JCM 6121 / CCUG 31486 / LMG 2827 / NBRC 12203 / NCIMB 8253 / ATH 2.4.1.) (Rhodobacter sphaeroides): nadK (Q3IZN1; by sequence model)
- Cereibacter sphaeroides (strain ATCC 17025 / ATH 2.4.3) (Rhodobacter sphaeroides): nadK (A4WPE5; by sequence model)
- Cereibacter sphaeroides (strain ATCC 17029 / ATH 2.4.9) (Rhodobacter sphaeroides): nadK (A3PML8; by sequence model)
- Chlorobaculum parvum (strain DSM 263 / NCIMB 8327) (Chlorobium vibrioforme subsp. thiosulfatophilum): nadK (B3QLE4; by sequence model)
- Chlorobaculum tepidum (strain ATCC 49652 / DSM 12025 / NBRC 103806 / TLS) (Chlorobium tepidum): nadK (Q8KG83; by sequence model)
- Chlorobium chlorochromatii (strain CaD3): nadK (Q3ANS5; by sequence model)
- Chlorobium limicola (strain DSM 245 / NBRC 103803 / 6330): nadK (B3EI21; by sequence model)
- Chlorobium luteolum (strain DSM 273 / BCRC 81028 / 2530) (Pelodictyon luteolum): nadK (Q3B189; by sequence model)
- Chlorobium phaeobacteroides (strain BS1): nadK (B3EPT7; by sequence model)
- Chlorobium phaeobacteroides (strain DSM 266 / SMG 266 / 2430): nadK (A1BJI4; by sequence model)
- Chlorobium phaeovibrioides (strain DSM 265 / 1930) (Prosthecochloris vibrioformis (strain DSM 265)): nadK (A4SGU4; by sequence model)
- Chloroflexus aggregans (strain MD-66 / DSM 9485): nadK (B8G9X9; by sequence model)
- Chloroflexus aurantiacus (strain ATCC 29364 / DSM 637 / Y-400-fl): nadK (B9LAP2; by sequence model)
- Chloroflexus aurantiacus (strain ATCC 29366 / DSM 635 / J-10-fl): nadK (A9WIJ8; by sequence model)
- Chloroherpeton thalassium (strain ATCC 35110 / GB-78): nadK (B3QYG7; by sequence model)
- Christiangramia forsetii (strain DSM 17595 / CGMCC 1.15422 / KT0803) (Gramella forsetii): nadK (A0LXV8; by sequence model)
- Chromobacterium violaceum (strain ATCC 12472 / DSM 30191 / JCM 1249 / CCUG 213 / NBRC 12614 / NCIMB 9131 / NCTC 9757 / MK): nadK (Q7NVM0; by sequence model)
- Chromohalobacter israelensis (strain ATCC BAA-138 / DSM 3043 / CIP 106854 / NCIMB 13768 / 1H11) (Chromohalobacter salexigens): nadK (Q1QXZ6; by sequence model)
- Citrifermentans bemidjiense (strain ATCC BAA-1014 / DSM 16622 / JCM 12645 / Bem) (Geobacter bemidjiensis): nadK (B5EFY8; by sequence model)
- Clostridium acetobutylicum (strain ATCC 824 / DSM 792 / JCM 1419 / IAM 19013 / LMG 5710 / NBRC 13948 / NRRL B-527 / VKM B-1787 / 2291 / W): nadK (Q97HD7; by sequence model)
- Clostridium beijerinckii (strain ATCC 51743 / NCIMB 8052) (Clostridium acetobutylicum): nadK (A6LU50; by sequence model)
- Clostridium botulinum (strain 657 / Type Ba4): nadK (C3KXC0; by sequence model)
- Clostridium botulinum (strain ATCC 19397 / Type A): nadK (A7FUT5; by sequence model)
- Clostridium botulinum (strain Alaska E43 / Type E3): nadK (B2V4R1; by sequence model)
- Clostridium botulinum (strain Eklund 17B / Type B): nadK (B2TRM3; by sequence model)
- Clostridium botulinum (strain Kyoto / Type A2): nadK (C1FPA6; by sequence model)
- Clostridium botulinum (strain Langeland / NCTC 10281 / Type F): nadK (A7GEJ1; by sequence model)
- Clostridium botulinum (strain Loch Maree / Type A3): nadK (B1KT47; by sequence model)
- Clostridium botulinum (strain Okra / Type B1): nadK (B1IMN2; by sequence model)
- Clostridium kluyveri (strain ATCC 8527 / DSM 555 / NBRC 12016 / NCIMB 10680 / K1): nadK (A5N7J4; by sequence model)
- Clostridium kluyveri (strain NBRC 12016): nadK (B9E106; by sequence model)
- Clostridium perfringens (strain 13 / Type A): nadK (Q8XJE3; by sequence model)
- Clostridium perfringens (strain ATCC 13124 / DSM 756 / JCM 1290 / NCIMB 6125 / NCTC 8237 / Type A): nadK (Q0TPE0; by sequence model)
- Clostridium perfringens (strain SM101 / Type A): nadK (Q0SS07; by sequence model)
- Clostridium tetani (strain Massachusetts / E88): nadK (Q894H2; by sequence model)
- Colwellia psychrerythraea (strain 34H / ATCC BAA-681) (Vibrio psychroerythus): nadK (Q47XI3; by sequence model)
- Corynebacterium diphtheriae (strain ATCC 700971 / NCTC 13129 / Biotype gravis): nadK (Q6NHF7; by sequence model)
- Corynebacterium efficiens (strain DSM 44549 / YS-314 / AJ 12310 / JCM 11189 / NBRC 100395): nadK (Q8FTL6; by sequence model)
- Corynebacterium glutamicum (strain ATCC 13032 / DSM 20300 / JCM 1318 / BCRC 11384 / CCUG 27702 / LMG 3730 / NBRC 12168 / NCIMB 10025 / NRRL B-2784 / 534): nadK (Q8NQM1; by sequence model)
- Corynebacterium jeikeium (strain K411): nadK (Q4JVX8; by sequence model)
- Coxiella burnetii (strain CbuG_Q212) (Coxiella burnetii (strain Q212)): nadK (B6IZI4; by sequence model)
- Coxiella burnetii (strain CbuK_Q154) (Coxiella burnetii (strain Q154)): nadK (B6J7V3; by sequence model)
- Coxiella burnetii (strain Dugway 5J108-111): nadK (A9KG94; by sequence model)
- Coxiella burnetii (strain RSA 331 / Henzerling II): nadK (A9N8H8; by sequence model)
- Coxiella burnetii (strain RSA 493 / Nine Mile phase I): nadK (Q83C38; by sequence model)
- Cronobacter sakazakii (strain ATCC BAA-894) (Enterobacter sakazakii): nadK (A7MHX2; by sequence model)
- Cupriavidus pinatubonensis (strain JMP 134 / LMG 1197) (Cupriavidus necator (strain JMP 134)): nadK (Q473L9; by sequence model)
- Cutibacterium acnes (strain DSM 16379 / KPA171202) (Propionibacterium acnes): nadK (Q6A7W9; by sequence model)
- Cytophaga hutchinsonii (strain ATCC 33406 / DSM 1761 / CIP 103989 / NBRC 15051 / NCIMB 9469 / D465): nadK (Q11PL9; by sequence model)
- Dechloromonas aromatica (strain RCB): nadK (Q47HJ4; by sequence model)
- Dehalococcoides mccartyi (strain ATCC BAA-2100 / JCM 16839 / KCTC 5957 / BAV1): nadK (A5FS02; by sequence model)
- Dehalococcoides mccartyi (strain ATCC BAA-2266 / KCTC 15142 / 195) (Dehalococcoides ethenogenes (strain 195)): nadK (Q3Z997; by sequence model)
- Dehalococcoides mccartyi (strain CBDB1): nadK (Q3ZZJ0; by sequence model)
- Delftia acidovorans (strain DSM 14801 / SPH-1): nadK (A9BP04; by sequence model)
- Desulfatibacillum aliphaticivorans: nadK (B8FN99; by sequence model)
- Desulforamulus reducens (strain ATCC BAA-1160 / DSM 100696 / MI-1) (Desulfotomaculum reducens): nadK (A4J3G3; by sequence model)
- Desulfosudis oleivorans (strain DSM 6200 / JCM 39069 / Hxd3) (Desulfococcus oleovorans): nadK (A8ZWQ4; by sequence model)
- Desulfotalea psychrophila (strain LSv54 / DSM 12343): nadK (Q6AL12; by sequence model)
- Ectopseudomonas mendocina (strain ymp) (Pseudomonas mendocina): nadK (A4XWI3; by sequence model)
- Edwardsiella ictaluri (strain 93-146): nadK (C5BAK8; by sequence model)
- Enterobacter sp. (strain 638): nadK (A4WDH9; by sequence model)
- Enterococcus faecalis (strain ATCC 700802 / V583): nadK (Q830V0; by sequence model)
- Erwinia tasmaniensis (strain DSM 17950 / CFBP 7177 / CIP 109463 / NCPPB 4357 / Et1/99): nadK (B2VEC5; by sequence model)
- Escherichia coli (strain 55989 / EAEC): nadK (B7LDK3; by sequence model)
- Escherichia coli (strain ATCC 8739 / DSM 1576 / NBRC 3972 / NCIMB 8545 / WDCM 00012 / Crooks): nadK (B1IVL9; by sequence model)
- Escherichia coli (strain K12 / DH10B): nadK (B1XBT5; by sequence model)
- Escherichia coli (strain K12 / MC4100 / BW2952): nadK (C4ZYN2; by sequence model)
- Escherichia coli (strain SE11): nadK (B6I636; by sequence model)
- Escherichia coli (strain SMS-3-5 / SECEC): nadK (B1LPC2; by sequence model)
- Escherichia coli (strain UTI89 / UPEC): nadK (Q1R8A9; by sequence model)
- Escherichia coli O127:H6 (strain E2348/69 / EPEC): nadK (B7UH63; by sequence model)
- Escherichia coli O139:H28 (strain E24377A / ETEC): nadK (A7ZQ55; by sequence model)
- Escherichia coli O157:H7: nadK (P58057; by sequence model)
- Escherichia coli O157:H7 (strain EC4115 / EHEC): nadK (B5Z232; by sequence model)
- Escherichia coli O17:K52:H18 (strain UMN026 / ExPEC): nadK (B7N6K0; by sequence model)
- Escherichia coli O1:K1 / APEC: nadK (A1AEE5; by sequence model)
- Escherichia coli O45:K1 (strain S88 / ExPEC): nadK (B7MIV2; by sequence model)
- Escherichia coli O6:H1 (strain CFT073 / ATCC 700928 / UPEC): nadK (Q8FEY7; by sequence model)
- Escherichia coli O6:K15:H31 (strain 536 / UPEC): nadK (Q0TEM5; by sequence model)
- Escherichia coli O7:K1 (strain IAI39 / ExPEC): nadK (B7NSB3; by sequence model)
- Escherichia coli O8 (strain IAI1): nadK (B7M984; by sequence model)
- Escherichia coli O81 (strain ED1a): nadK (B7MYQ3; by sequence model)
- Escherichia coli O9:H4 (strain HS): nadK (A8A3C1; by sequence model)
- Finegoldia magna (strain ATCC 29328 / DSM 20472 / WAL 2508) (Peptostreptococcus magnus): nadK (B0S255; by sequence model)
- Flavobacterium johnsoniae (strain ATCC 17061 / DSM 2064 / JCM 8514 / BCRC 14874 / CCUG 350202 / NBRC 14942 / NCIMB 11054 / UW101) (Cytophaga johnsonae): nadK (A5FJ93; by sequence model)
- Flavobacterium psychrophilum (strain ATCC 49511 / DSM 21280 / CIP 103535 / JIP02/86): nadK (A6H1D1; by sequence model)
- Francisella tularensis subsp. holarctica (strain FTNF002-00 / FTA): nadK (A7NAY2; by sequence model)
- Francisella tularensis subsp. holarctica (strain LVS): nadK (Q2A4H0; by sequence model)
- Francisella tularensis subsp. holarctica (strain OSU18): nadK (Q0BMU7; by sequence model)
- Francisella tularensis subsp. mediasiatica (strain FSC147): nadK (B2SDS9; by sequence model)
- Francisella tularensis subsp. novicida (strain ATCC 15482 / CCUG 33449 / U112): nadK (A0Q7Q7; by sequence model)
- Francisella tularensis subsp. tularensis (strain FSC 198): nadK (Q14GH2; by sequence model)
- Francisella tularensis subsp. tularensis (strain SCHU S4 / Schu 4): nadK (Q5NF19; by sequence model)
- Francisella tularensis subsp. tularensis (strain WY96-3418): nadK (A4IWQ8; by sequence model)
- Fusobacterium nucleatum subsp. nucleatum (strain ATCC 25586 / DSM 15643 / BCRC 10681 / CIP 101130 / JCM 8532 / KCTC 2640 / LMG 13131 / VPI 4355): nadK (Q8RGM4; by sequence model)
- Gemmatimonas aurantiaca (strain DSM 14586 / JCM 11422 / NBRC 100505 / T-27): nadK (C1A482; by sequence model)
- Geobacillus kaustophilus (strain HTA426): nadK2 (Q5KW59; by sequence model); nadK1 (Q5L1R5; by sequence model)
- Geobacillus stearothermophilus (Bacillus stearothermophilus): nadK (P58055; by sequence model)
- Geobacter metallireducens (strain ATCC 53774 / DSM 7210 / GS-15): nadK (Q39X41; by sequence model)
- Geobacter sp. (strain M21): nadK (C6E6I5; by sequence model)
- Geobacter sulfurreducens (strain ATCC 51573 / DSM 12127 / PCA): nadK (Q74BH6; by sequence model)
- Geotalea daltonii (strain DSM 22248 / JCM 15807 / FRC-32) (Geobacter daltonii): nadK (B9M5P5; by sequence model)
- Gloeobacter violaceus (strain ATCC 29082 / PCC 7421): nadK2 (Q7NFK0; by sequence model); nadK1 (Q7NND8; by sequence model)
- Haemophilus ducreyi (strain 35000HP / ATCC 700724): nadK (Q7VKR8; by sequence model)
- Haemophilus influenzae (strain 86-028NP): nadK (Q4QPH3; by sequence model)
- Haemophilus influenzae (strain ATCC 51907 / DSM 11121 / KW20 / Rd): nadK (P44497; by sequence model)
- Hahella chejuensis (strain KCTC 2396): nadK (Q2SDI1; by sequence model)
- Halalkalibacterium halodurans (strain ATCC BAA-125 / DSM 18197 / FERM 7344 / JCM 9153 / C-125) (Bacillus halodurans): nadK2 (Q9K808; by sequence model); nadK1 (Q9K904; by sequence model)
- Haloarcula marismortui (strain ATCC 43049 / DSM 3752 / JCM 8966 / VKM B-1809) (Halobacterium marismortui): nadK (Q5UXD1; by sequence model)
- Halobacterium salinarum (strain ATCC 29341 / DSM 671 / R1): nadK (B0R6L8; by sequence model)
- Halobacterium salinarum (strain ATCC 700922 / JCM 11081 / NRC-1) (Halobacterium halobium): nadK (Q9HNX7; by sequence model)
- Halorhodospira halophila (strain DSM 244 / SL1) (Ectothiorhodospira halophila (strain DSM 244 / SL1)): nadK (A1WX34; by sequence model)
- Halorubrum lacusprofundi (strain ATCC 49239 / DSM 5036 / JCM 8891 / ACAM 34): nadK (B9LPF8; by sequence model)
- Hamiltonella defensa subsp. Acyrthosiphon pisum (strain 5AT): nadK (C4K708; by sequence model)
- Helicobacter acinonychis (strain Sheeba): nadK (Q17V60; by sequence model)
- Helicobacter hepaticus (strain ATCC 51449 / 3B1): nadK (Q7VGM5; by sequence model)
- Helicobacter pylori (strain ATCC 700392 / 26695) (Campylobacter pylori): nadK (O25944; by sequence model)
- Helicobacter pylori (strain DSM 105292 / G27): nadK (B5Z9F8; by sequence model)
- Helicobacter pylori (strain HPAG1): nadK (Q1CR79; by sequence model)
- Helicobacter pylori (strain J99 / ATCC 700824) (Campylobacter pylori J99): nadK (Q9ZJ81; by sequence model)
- Helicobacter pylori (strain P12): nadK (B6JP37; by sequence model)
- Helicobacter pylori (strain Shi470): nadK (B2UVU0; by sequence model)
- Heliobacterium modesticaldum (strain ATCC 51547 / Ice1): nadK (B0TEJ8; by sequence model)
- Hydrogenovibrio crunogenus (strain DSM 25203 / XCL-2) (Thiomicrospira crunogena): nadK (Q31HB0; by sequence model)
- Hyphomonas neptunium (strain ATCC 15444): nadK (Q0C0I1; by sequence model)
- Idiomarina loihiensis (strain ATCC BAA-735 / DSM 15497 / L2-TR): nadK (Q5QXM6; by sequence model)
- Klebsiella pneumoniae subsp. pneumoniae (strain ATCC 700721 / MGH 78578): nadK (A6TCM2; by sequence model)
- Klebsiella variicola (strain 342) (Klebsiella pneumoniae): nadK (B5XVJ8; by sequence model)
- Koribacter versatilis (strain Ellin345): nadK (Q1ISV1; by sequence model)
- Lachnoclostridium phytofermentans (strain ATCC 700394 / DSM 18823 / ISDg) (Clostridium phytofermentans): nadK (A9KMB6; by sequence model)
- Lachnospira eligens (strain ATCC 27750 / DSM 3376 / VPI C15-48 / C15-B4) (Eubacterium eligens): nadK (C4Z0G9; by sequence model)
- Lacticaseibacillus paracasei (strain ATCC 334 / BCRC 17002 / CCUG 31169 / CIP 107868 / KCTC 3260 / NRRL B-441) (Lactobacillus paracasei): nadK (Q03AS0; by sequence model)
- Lactiplantibacillus plantarum (strain ATCC BAA-793 / NCIMB 8826 / WCFS1) (Lactobacillus plantarum): nadK (Q88V61; by sequence model)
- Lactobacillus acidophilus (strain ATCC 700396 / NCK56 / N2 / NCFM): nadK (Q5FL98; by sequence model)
- Lactobacillus delbrueckii subsp. bulgaricus (strain ATCC 11842 / DSM 20081 / BCRC 10696 / JCM 1002 / NBRC 13953 / NCIMB 11778 / NCTC 12712 / WDCM 00102 / Lb 14): nadK (Q1GB65; by sequence model)
- Lactobacillus delbrueckii subsp. bulgaricus (strain ATCC BAA-365 / Lb-18): nadK (Q04BL3; by sequence model)
- Lactobacillus gasseri (strain ATCC 33323 / DSM 20243 / BCRC 14619 / CIP 102991 / JCM 1131 / KCTC 3163 / NCIMB 11718 / NCTC 13722 / AM63): nadK (Q042A7; by sequence model)
- Lactobacillus helveticus (strain DPC 4571): nadK (A8YUA3; by sequence model)
- Lactobacillus johnsonii (strain CNCM I-12250 / La1 / NCC 533): nadK (Q74KC7; by sequence model)
- Lactococcus lactis subsp. cremoris (strain MG1363): nadK (A2RI94; by sequence model)
- Lactococcus lactis subsp. cremoris (strain SK11): nadK (Q031V6; by sequence model)
- Lactococcus lactis subsp. lactis (strain IL1403) (Streptococcus lactis): nadK (Q9CIJ4; by sequence model)
- Laribacter hongkongensis (strain HLHK9): nadK (C1D6U5; by sequence model)
- Latilactobacillus sakei subsp. sakei (strain 23K) (Lactobacillus sakei subsp. sakei): nadK (Q38VN8; by sequence model)
- Lawsonia intracellularis (strain PHE/MN1-00): nadK (Q1MPL4; by sequence model)
- Legionella pneumophila (strain Corby): nadK (A5IHZ7; by sequence model)
- Legionella pneumophila (strain Lens): nadK (Q5WSY8; by sequence model)
- Legionella pneumophila (strain Paris): nadK (Q5X168; by sequence model)
- Legionella pneumophila subsp. pneumophila (strain Philadelphia 1 / ATCC 33152 / DSM 7513): nadK (Q5ZRQ7; by sequence model)
- Leifsonia xyli subsp. xyli (strain CTCB07): nadK (Q6AGG7; by sequence model)
- Leuconostoc citreum (strain KM20): nadK (B1MZP8; by sequence model)
- Leuconostoc mesenteroides subsp. mesenteroides (strain ATCC 8293 / DSM 20343 / BCRC 11652 / CCM 1803 / JCM 6124 / NCDO 523 / NBRC 100496 / NCIMB 8023 / NCTC 12954 / NRRL B-1118 / 37Y): nadK (Q03YD3; by sequence model)
- Levilactobacillus brevis (strain ATCC 367 / BCRC 12310 / CIP 105137 / JCM 1170 / LMG 11437 / NCIMB 947 / NCTC 947) (Lactobacillus brevis): nadK (Q03QF3; by sequence model)
- Ligilactobacillus salivarius (strain UCC118) (Lactobacillus salivarius): nadK (Q1WSL8; by sequence model)
- Limosilactobacillus reuteri (strain DSM 20016) (Lactobacillus reuteri): nadK (A5VJ17; by sequence model)
- Limosilactobacillus reuteri subsp. reuteri (strain JCM 1112) (Lactobacillus reuteri): nadK (B2G6J1; by sequence model)
- Listeria innocua serovar 6a (strain ATCC BAA-680 / CLIP 11262): nadK2 (P65771; by sequence model); nadK1 (Q92D53; by sequence model)
- Listeria monocytogenes serotype 4b (strain F2365): nadK2 (Q71Z81; by sequence model); nadK1 (Q721J8; by sequence model)
- Lysinibacillus sphaericus (strain C3-41): nadK (B1HNY3; by sequence model)
- Magnetococcus marinus (strain ATCC BAA-1437 / JCM 17883 / MC-1): nadK (A0L8H9; by sequence model)
- Mannheimia succiniciproducens (strain KCTC 0769BP / MBEL55E): nadK (Q65UL1; by sequence model)

Enzyme classification: EC 2.7.1.23, NAD(+) kinase
Gene Ontology function: GO:0003951 NAD+ kinase activity
Cross-references: EcoCyc NAD-KIN-RXN; MetaCyc NAD-KIN-RXN; Reactome R-HSA-197198.5; Reactome R-HSA-8955030.3; KEGG R00104
Rhea entry RHEA:18629. (part 1 of 2)
